arachidonyltrifluoromethane
Homo sapiens, Comparative Toxicogenomics Database, MeSH C081565

Arachidonyltrifluoromethane results in increased secretion of protein:
- INS (PMID 17192482)

Interactions in context:
- arachidonyltrifluoromethane inhibits the reaction [Tetrachlorodibenzodioxin results in increased expression of CXCL8 mRNA] (PMID 18938131, 19162293)
- arachidonyltrifluoromethane inhibits the reaction [Tetrachlorodibenzodioxin results in increased expression of CYP1A1 mRNA] (PMID 18938131)
- arachidonyltrifluoromethane inhibits the reaction [NAD inhibits the reaction [3'-O-(4-benzoyl)benzoyladenosine 5'-triphosphate results in increased secretion of IL1B protein]] (PMID 29642561)
- arachidonyltrifluoromethane inhibits the reaction [Glucose results in increased secretion of INS protein] (PMID 17192482)
- arachidonyltrifluoromethane inhibits the reaction [NRG1 protein alternative form results in increased phosphorylation of and results in increased activity of MAPK1 protein] (PMID 15231676)
- arachidonyltrifluoromethane inhibits the reaction [NRG1 protein alternative form results in increased phosphorylation of and results in increased activity of MAPK3 protein] (PMID 15231676)
- arachidonyltrifluoromethane inhibits the reaction [Tetrachlorodibenzodioxin results in increased expression of PLA2G4A mRNA] (PMID 18938131, 19162293)
- arachidonyltrifluoromethane inhibits the reaction [Tetrachlorodibenzodioxin results in increased expression of PTGS2 mRNA] (PMID 18938131, 19162293)
- arachidonyltrifluoromethane inhibits the reaction [S100A11 mutant form results in increased susceptibility to Cisplatin] (PMID 25940438)
- arachidonyltrifluoromethane inhibits the reaction [S100A11 mutant form results in increased susceptibility to Oxaliplatin] (PMID 25940438)
- arachidonyltrifluoromethane inhibits the reaction [TNF protein results in increased expression of SOD2] (PMID 11264281)
- arachidonyltrifluoromethane inhibits the reaction [Tetrachlorodibenzodioxin results in increased expression of VEGFA mRNA] (PMID 19162293)

Effects on cell and tissue processes:
- arachidonyltrifluoromethane inhibits the reaction [Oxidopamine results in decreased cellular metabolic process], in Neurons, Cell Line, Tumor (PMID 31247335)
- arachidonyltrifluoromethane results in increased negative regulation of phospholipase A2 activity, in U937 Cells (PMID 29642561)
- arachidonyltrifluoromethane inhibits the reaction [[S100A11 mutant form results in increased susceptibility to Cisplatin] which results in increased superoxide anion generation], in Lung, Cell Line, Tumor (PMID 25940438)
